A lipid-related gene of Homo sapiens (LIPID MAPS Proteome Database).

GO function: Rac GTPase activator activity (IDA); Rac guanyl-nucleotide exchange factor activity (IDA)
GO process: G-protein coupled receptor signaling pathway (IDA); adult locomotory behavior (IEA); dendrite morphogenesis (IEA); intracellular signal transduction (IEA); positive regulation of Rac GTPase activity (IDA)
Domains: DEP domain; Dbl homology (DH) domain; Guanine-nucleotide dissociation stimulator, CDC24, conserved site; PDZ domain; Pleckstrin homology domain; Pleckstrin homology-like domain; Winged helix-turn-helix DNA-binding domain

This is PREX2, phosphatidylinositol-3,4,5-trisphosphate-dependent Rac exchange factor 2 (Homo sapiens).